One subsystem of Taffi2014 - Extension of metabolic reconstruction of Pseudomonas putida KT2440 with aerobic pathway of PCBs degradation (BioModels MODEL1407250000), a genome-scale metabolic model of Pseudomonas putida: 18 reactions and 22 genes.

reaction | equation | compartment | EC | gene rule | PMID
Carbamate kinase | ATP + CO2 + Ammonium <-> ADP + Carbamoyl phosphate + 2 H+ | cytoplasm | 2.7.2.2 | PP_0999 | -
glutamate racemase | D-Glutamate <-> L-Glutamate | cytoplasm | 5.1.1.3 | PP_0736 | 12534463
4-aminobutyrate transaminase | 4-Aminobutanoate + 2-Oxoglutarate <-> L-Glutamate + Succinic semialdehyde | cytoplasm | 2.6.1.19 | (PP_4108) or (PP_0214) | 15150230
aspartate transaminase | 2-Oxoglutarate + L-Aspartate <-> L-Glutamate + Oxaloacetate | cytoplasm | 2.6.1.1 | PP_3721 | 12534463
glutamine synthetase | ATP + L-Glutamate + Ammonium -> ADP + L-Glutamine + H+ + Phosphate | cytoplasm | 6.3.1.2 | PP_5046 | 6111557
glutamine-fructose-6-phosphate transaminase | D-Fructose 6-phosphate + L-Glutamine -> D-Glucosamine 6-phosphate + L-Glutamate | cytoplasm | 2.6.1.16 | PP_5409 | 14982774, 12534463
gamma-glutamylcysteine synthetase | ATP + L-Cysteine + L-Glutamate -> ADP + gamma-L-Glutamyl-L-cysteine + H+ + Phosphate | cytoplasm | 6.3.2.2 | PP_0243 | -
glutathione synthetase | ATP + gamma-L-Glutamyl-L-cysteine + Glycine -> ADP + Reduced glutathione + H+ + Phosphate | cytoplasm | 6.3.2.3 | PP_4993 | 12534463
Glutamate Decarboxylase | L-Glutamate + H+ -> 4-Aminobutanoate + CO2 | cytoplasm | 4.1.1.15 | PP_0567 | 12634339
glutamate dehydrogenase (NADP) | L-Glutamate + H2O + NADP+ <-> 2-Oxoglutarate + H+ + NADPH + Ammonium | cytoplasm | 1.4.1.4 | PP_0675 | 15184552
glutamate synthase (NADPH) | 2-Oxoglutarate + L-Glutamine + H+ + NADPH -> 2 L-Glutamate + NADP+ | cytoplasm | 1.4.1.13 | PP_5075 and PP_5076 | 14624355
Glutamyl-tRNA synthetase | ATP + L-Glutamate + tRNA (Glu) -> AMP + L-Glutamyl-tRNA(Glu) + Diphosphate | cytoplasm | 6.1.1.17 | PP_1977 | 10348873, 11728716
glutamyl-tRNA(Gln) amidotransferase | ATP + L-Glutamine + L-Glutamyl-tRNA(Gln) + H2O -> ADP + L-Glutaminyl-tRNA(Gln) + L-Glutamate + H+ + Phosphate | cytoplasm | 6.3.5.7 | PP_0932 and PP_0930 and PP_0931 | 12534463
Glutaminyl-tRNA synthetase | ATP + L-Glutamine + tRNA(Gln) -> AMP + L-Glutaminyl-tRNA(Gln) + Diphosphate | cytoplasm | 6.1.1.18 | PP_2904 | 12534463
glutaminase | L-Glutamine + H2O -> L-Glutamate + Ammonium | cytoplasm | 3.5.1.2 | PP_2453 | -
succinate-semialdehyde dehydrogenase (NADP) reversible | H2O + NADP+ + Succinic semialdehyde <-> 2 H+ + NADPH + Succinate | cytoplasm | 1.2.1.16 | PP_0213 | 15150230
glutathione oxidoreductase | Oxidized glutathione + H+ + NADPH -> 2 Reduced glutathione + NADP+ | cytoplasm | 1.8.1.7 | PP_3819 | 17107553
UDP-N-acetylmuramoyl-L-alanyl-D-glutamate synthetase | ATP + D-Glutamate + UDP-N-acetylmuramoyl-L-alanine -> ADP + H+ + Phosphate + UDP-N-acetylmuramoyl-L-alanyl-D-glutamate | cytoplasm | 6.3.2.9 | PP_1335 | 12534463

Genes: PP_4108, PP_0214, PP_3721, PP_0999, PP_5409, PP_5046, PP_0932, PP_0930, PP_0931, PP_2904, PP_0243, PP_0567, PP_0675, PP_2453, PP_0736, PP_5075, PP_5076, PP_1977, PP_3819, PP_4993, PP_0213, PP_1335

Subsystem: Glutamate Metabolism